nucleoside-diphosphate kinase
Rhea reaction RHEA:28582

Enzyme classification: EC 2.7.4.6, nucleoside-diphosphate kinase
Equation: dUDP + ATP = dUTP + ADP
Left side:
- dUDP [dUDP(3−)]: CHEBI:60471; formula C9H11N2O11P2, charge -3; SMILES O=c1ccn([C@H]2C[C@H](O)[C@@H](COP(=O)([O-])OP(=O)([O-])[O-])O2)c(=O)[nH]1
- ATP [ATP(4−)]: CHEBI:30616; formula C10H12N5O13P3, charge -4; SMILES Nc1ncnc2c1ncn2[C@@H]1O[C@H](COP(=O)([O-])OP(=O)([O-])OP(=O)([O-])[O-])[C@@H](O)[C@H]1O
Right side:
- dUTP [dUTP(4−)]: CHEBI:61555; formula C9H11N2O14P3, charge -4; SMILES O=c1ccn([C@H]2C[C@H](O)[C@@H](COP(=O)([O-])OP(=O)([O-])OP(=O)([O-])[O-])O2)c(=O)[nH]1
- ADP [ADP(3−)]: CHEBI:456216; formula C10H12N5O10P2, charge -3; SMILES Nc1ncnc2c1ncn2[C@@H]1O[C@H](COP(=O)([O-])OP(=O)([O-])[O-])[C@@H](O)[C@H]1O
Reaction SMILES (left to right): O=C1C=CN([C@H]2C[C@H](O)[C@@H](COP(=O)([O-])OP(=O)([O-])[O-])O2)C(=O)N1.NC1=NC=NC2=C1N=CN2[C@@H]1O[C@H](COP(=O)([O-])OP(=O)([O-])OP(=O)([O-])[O-])[C@@H](O)[C@H]1O>>O=C1C=CN([C@H]2C[C@H](O)[C@@H](COP(=O)([O-])OP(=O)([O-])OP(=O)([O-])[O-])O2)C(=O)N1.NC1=NC=NC2=C1N=CN2[C@@H]1O[C@H](COP(=O)([O-])OP(=O)([O-])[O-])[C@@H](O)[C@H]1O
Status: approved, chemically balanced.
Cross-references: EcoCyc DUDPKIN-RXN; MetaCyc DUDPKIN-RXN; KEGG R02331
Specific form of: a 2'-deoxyribonucleoside 5'-diphosphate + ATP = a 2'-deoxyribonucleoside 5'-triphosphate + ADP (RHEA:44640)

Literature: PMID:1659321
